Regulon: GlnR regulon
Organism: Lactobacillus sakei subsp. sakei 23K
Source: RegPrecise 3
Regulator type: Transcription factor
Regulation mode: repressor
Size: 2 genes in 1 operons
Method: comparative genomics reconstruction; positions are relative to the first gene's start codon
Biological process: Nitrogen assimilation
Effector: Phosphorylated NtrB, signal histidine kinase
Regulator family: MerR
Regulator locus tag: LSA1322
Regulog: GlnR - Lactobacillaceae

Regulated operons:
- glnR-glnA. Site: ATGTCAGAAAACCTAACAT at -77 (score 6.3). Genes: glnR (LSA1322): Nitrogen metabolism transcriptional regulator, MerR family; glnA (LSA1321): Glutamine synthetase type I (EC 6.3.1.2).
